EC 2.7.1.67: 1-phosphatidylinositol 4-kinase (BRENDA) (part 6 of 7)
Reaction: ATP + 1-phosphatidyl-1D-myo-inositol = ADP + 1-phosphatidyl-1D-myo-inositol 4-phosphate

Protein in Plasmodium vivax: studied in [Kandepedu 2018]
Natural substrates and products in Plasmodium vivax: ATP + 1-phosphatidyl-1D-myo-inositol -> ADP + 1-phosphatidyl-1D-myo-inositol 4-phosphate [Kandepedu 2018]
Inhibitors (-) in Plasmodium vivax: (1'R)-2'-acetyl-N-(2-fluorophenyl)-1'-(hydroxymethyl)-7'-methoxy-1',2',3',9'-tetrahydrospiro[piperidine-4,4'-pyrido[3,4-b]indole]-1-carboxamide (BRD73842) [Kandepedu 2018]; (3R)-1-[3-[8-(pyridin-4-yl)-1,5-naphthyridin-2-yl]benzene-1-sulfonyl]pyrrolidin-3-ol [Kandepedu 2018]; 1-[3-[8-(pyridin-4-yl)-1,5-naphthyridin-2-yl]benzene-1-sulfonyl]piperidin-4-ol [Kandepedu 2018]; 2-(4-methylpiperazin-1-yl)-8-(pyridin-4-yl)-1,5-naphthyridine [Kandepedu 2018]; 2-([3-[8-(pyridin-4-yl)-1,5-naphthyridin-2-yl]phenyl]sulfonyl)ethanol [Kandepedu 2018]; 2-fluoro-5-[8-(pyridin-4-yl)-1,5-naphthyridin-2-yl]benzamide [Kandepedu 2018]; 2-[3-(benzylsulfanyl)phenyl]-8-(pyridin-4-yl)-1,5-naphthyridine [Kandepedu 2018]; 2-[3-(methylsulfonyl)phenyl]-8-(piperazin-1-yl)-1,5-naphthyridine [Kandepedu 2018]; 2-[3-(methylsulfonyl)phenyl]-8-(pyridin-4-yl)-1,5-naphthyridine [Kandepedu 2018]; 2-[3-(piperidine-1-sulfonyl)phenyl]-8-(pyridin-4-yl)-1,5-naphthyridine [Kandepedu 2018]; 2-[3-[(3R,5S)-3,5-dimethylpiperazine-1-sulfonyl]phenyl]-8-(pyridin-4-yl)-1,5-naphthyridine [Kandepedu 2018]; 2-[8-(pyridin-4-yl)-1,5-naphthyridin-2-yl]benzenesulfonamide [Kandepedu 2018]; 2-[[7-(3,4-dimethoxyphenyl)quinoxalin-2-yl]amino]-N-methylacetamide (BQR695) [Kandepedu 2018]; 3-(8-phenyl-1,5-naphthyridin-2-yl)benzenesulfonamide [Kandepedu 2018]; 3-[8-(1H-pyrazol-4-yl)-1,5-naphthyridin-2-yl]benzenesulfonamide [Kandepedu 2018]; 3-[8-(3-fluoropyridin-4-yl)-1,5-naphthyridin-2-yl]benzenesulfonamide [Kandepedu 2018]; 3-[8-(4-benzylpiperazin-1-yl)-1,5-naphthyridin-2-yl]benzene-1-sulfonamide [Kandepedu 2018]; 3-[8-(4-methylpiperazin-1-yl)-1,5-naphthyridin-2-yl]benzenesulfonamide [Kandepedu 2018]; 3-[8-(6-methylpyridin-3-yl)-1,5-naphthyridin-2-yl]benzenesulfonamide [Kandepedu 2018]; 3-[8-(pyridin-3-yl)-1,5-naphthyridin-2-yl]benzenesulfonamide [Kandepedu 2018]; 3-[8-(pyridin-4-yl)-1,5-naphthyridin-2-yl]-N-[2-(pyrrolidin-1-yl)ethyl]benzene-1-sulfonamide [Kandepedu 2018]; 3-[8-(pyridin-4-yl)-1,5-naphthyridin-2-yl]aniline [Kandepedu 2018]; 3-[8-(pyridin-4-yl)-1,5-naphthyridin-2-yl]benzamide [Kandepedu 2018]; 3-[8-(pyridin-4-yl)-1,5-naphthyridin-2-yl]benzenesulfonamide [Kandepedu 2018]; 3-[8-[2-(trifluoromethyl)pyridin-4-yl]-1,5-naphthyridin-2-yl]benzenesulfonamide [Kandepedu 2018]; 3-[8-[4-(trifluoromethyl)phenyl]-1,5-naphthyridin-2-yl]benzenesulfonamide [Kandepedu 2018]; 4-fluoro-3-[8-(pyridin-4-yl)-1,5-naphthyridin-2-yl]benzamide [Kandepedu 2018]; 4-[8-(pyridin-4-yl)-1,5-naphthyridin-2-yl]benzenesulfonamide [Kandepedu 2018]
Inhibitors (-) in Plasmodium vivax: 5-[4-(methylsulfonyl)phenyl]-6'-(trifluoromethyl)-3,3'-bipyridin-2-amine (MMV390048) [Kandepedu 2018]; 5-[8-(1H-pyrazol-4-yl)-1,5-naphthyridin-2-yl]pyridine-3-sulfonamide (MMV024101) [Kandepedu 2018]; 5-[8-(4-cyanophenyl)-1,5-naphthyridin-2-yl]pyridine-3-sulfonamide [Kandepedu 2018]; 5-[8-(pyridin-4-yl)-1,5-naphthyridin-2-yl]pyridine-3-sulfonamide [Kandepedu 2018]; 5-[8-[4-(trifluoromethoxy)phenyl]-1,5-naphthyridin-2-yl]pyridine-3-sulfonamide [Kandepedu 2018]; 8-(pyridin-4-yl)-2-[3-(pyrrolidin-1-ylsulfonyl)phenyl]-1,5-naphthyridine [Kandepedu 2018]; 8-(pyridin-4-yl)-2-[5-(trifluoromethyl)pyridin-3-yl]-1,5-naphthyridine [Kandepedu 2018]; artesunate [Kandepedu 2018]; BQR695 [Kandepedu 2018]; BRD73842 [Kandepedu 2018]; Chloroquine [Kandepedu 2018]; KDU691 [Kandepedu 2018]; MMV390048 [Kandepedu 2018]; N,N-dimethyl-8-(pyridin-4-yl)-1,5-naphthyridin-2-amine [Kandepedu 2018]; N-(2-hydroxyethyl)-3-[8-(pyridin-4-yl)-1,5-naphthyridin-2-yl]benzenesulfonamide [Kandepedu 2018]; N-(2-hydroxyethyl)-3-[8-[4-(trifluoromethoxy)phenyl]-1,5-naphthyridin-2-yl]benzene-1-sulfonamide [Kandepedu 2018]; N-(3-aminopropyl)-3-[8-(pyridin-4-yl)-1,5-naphthyridin-2-yl]benzene-1-sulfonamide [Kandepedu 2018]; N-(3-hydroxypropyl)-4-[8-(pyridin-4-yl)-1,5-naphthyridin-2-yl]benzenesulfonamide [Kandepedu 2018]; N-(4-chlorophenyl)-N-methyl-3-[4-(methylcarbamoyl)phenyl]imidazo[1,2-a]pyrazine-6-carboxamide (KDU691) [Kandepedu 2018]; N-benzyl-3-[8-(pyridin-4-yl)-1,5-naphthyridin-2-yl]benzene-1-sulfonamide [Kandepedu 2018]; N-cyclopropyl-8-(pyridin-4-yl)-1,5-naphthyridin-2-amine [Kandepedu 2018]; N-[(2S)-1-hydroxypropan-2-yl]-3-[8-(pyridin-4-yl)-1,5-naphthyridin-2-yl]benzenesulfonamide [Kandepedu 2018]; N-[(oxetan-3-yl)methyl]-3-[8-(pyridin-4-yl)-1,5-naphthyridin-2-yl]benzene-1-sulfonamide [Kandepedu 2018]; N-[2-(dimethylamino)ethyl]-3-[8-(pyridin-4-yl)-1,5-naphthyridin-2-yl]benzamide [Kandepedu 2018]; N-[2-(morpholin-4-yl)ethyl]-3-[8-(pyridin-4-yl)-1,5-naphthyridin-2-yl]benzene-1-sulfonamide [Kandepedu 2018]; N-[2-(piperidin-1-yl)ethyl]-3-[8-(pyridin-4-yl)-1,5-naphthyridin-2-yl]benzamide [Kandepedu 2018]; N-[2-(pyrrolidin-1-yl)ethyl]-3-[8-[2-(trifluoromethyl)pyridin-4-yl]-1,5-naphthyridin-2-yl]benzene-1-sulfonamide [Kandepedu 2018]; N-[3-(methylsulfonyl)phenyl]-8-(pyridin-4-yl)-1,5-naphthyridin-2-amine [Kandepedu 2018]; N-[3-[8-(pyridin-4-yl)-1,5-naphthyridin-2-yl]phenyl]methanesulfonamide [Kandepedu 2018]; N-[8-(pyridin-4-yl)-1,5-naphthyridin-2-yl]methanesulfonamide [Kandepedu 2018]
IC50 in Plasmodium vivax: 0.0000015 mM for N-(4-chlorophenyl)-N-methyl-3-[4-(methylcarbamoyl)phenyl]imidazo[1,2-a]pyrazine-6-carboxamide (pH and temperature not specified in the publication) [Kandepedu 2018]; 0.0000015 mM for KDU691 (pH and temperature not specified in the publication) [Kandepedu 2018]; 0.0000034 mM for 5-[4-(methylsulfonyl)phenyl]-6'-(trifluoromethyl)-3,3'-bipyridin-2-amine (pH and temperature not specified in the publication) [Kandepedu 2018]; 0.0000034 mM for MMV390048 (pH and temperature not specified in the publication) [Kandepedu 2018]; 0.0000035 mM for 2-[[7-(3,4-dimethoxyphenyl)quinoxalin-2-yl]amino]-N-methylacetamide (pH and temperature not specified in the publication) [Kandepedu 2018]; 0.0000035 mM for BQR695 (pH and temperature not specified in the publication) [Kandepedu 2018]; 0.000021 mM for (1'R)-2'-acetyl-N-(2-fluorophenyl)-1'-(hydroxymethyl)-7'-methoxy-1',2',3',9'-tetrahydrospiro[piperidine-4,4'-pyrido[3,4-b]indole]-1-carboxamide (pH and temperature not specified in the publication) [Kandepedu 2018]; 0.000021 mM for BRD73842 (pH and temperature not specified in the publication) [Kandepedu 2018]
Names used in Plasmodium vivax: phosphatidylinositol-4-kinase [Kandepedu 2018]; PI4K [Kandepedu 2018]

Protein in Arabidopsis thaliana: studied in [Davis 2007, Lou 2006, Delage 2012, Akhter 2016]; ecotype Columbia-0 [Krinke 2007, Kalachova 2020, Takahashi 2017, Tang 2016]
Natural substrates and products in Arabidopsis thaliana: ATP + 1-phosphatidyl-1D-myo-inositol -> ADP + 1-phosphatidyl-1D-myo-inositol 4-phosphate [Delage 2012, Kalachova 2020, Takahashi 2017, Tang 2016]
Substrates and products in Arabidopsis thaliana: ATP + 1-phosphatidyl-1D-myo-inositol -> ADP + 1-phosphatidyl-1D-myo-inositol 4-phosphate [Davis 2007, Lou 2006, Krinke 2007]; the enzyme possesses autophosphorylation activity but has no detectable lipid kinase activity [Akhter 2016]; the enzyme isoform PI4Kgamma5 interacts with and phosphorylates the membrane-bound NAC transcription factor ANAC078 [Tang 2016]
Cofactors in Arabidopsis thaliana: ATP [Davis 2007, Lou 2006, Krinke 2007, Delage 2012]
Metals and ions in Arabidopsis thaliana: Mg2+ (required) [Delage 2012]; Mg2+ (10 mM used in assay conditions) [Tang 2016]
Activators (+) in Arabidopsis thaliana: salicylic acid (0.25 mM) [Krinke 2007]
Inhibitors (-) in Arabidopsis thaliana: Ca2+ (inhibited by high Ca2+ concentrations) [Krinke 2007]; no inhibitory effect at 1 mM wortmannin [Krinke 2007]; Phenylarsine oxide (0.01 mM) [Krinke 2007]; Wortmannin (0.03 mM) [Krinke 2007]; not inhibited by LY294002 [Takahashi 2017]; Phenylarsine oxide (specific inhibitor) [Takahashi 2017]
Function in Arabidopsis thaliana: malfunction (phosphatidic acid resulting from the phosphoinositide-dependent phospholipase C pathway is significantly lowered in a pi4kIIIbeta1beta2 double mutant exposed to cold stress, phenotype, overview. The root growth in the double mutant is 5fold reduced at 12°C) [Delage 2012]; metabolism (the enzyme catalyzes the first step in generating the phosphoinositides hydrolyzed by phosphoinositide-dependent phospholipase C, EC 3.1.4.11, that produces diacylglycerol which can be phosphorylated to phosphatidic acid. Type-III PIK activity is upstream of the phosphoinositide-dependent phospholipase C activity) [Delage 2012]; physiological function (Arabidopsis thaliana type-III phosphatidylinositol 4-kinases beta1 and beta2 are upstream of the phospholipase C pathway triggered by cold exposure, overview. De novo synthesis of 1-phosphatidyl-1D-myo-inositol 4-phosphate by PI4Ks occurs in parallel to phosphoinositide-dependent phospholipase C activation) [Delage 2012]; physiological function (isoform PI4Kgamma3 is essential for salt stress tolerance, necessary for reinforcement of plant response to abiotic stresses and delay of the floral transition. Isoform PI4Kgamma3 is activated by DNA demethylation and regulates the reactive oxygen species accumulation induced by high salt or abscisic acid treatment) [Akhter 2016]; malfunction (the pi4kbeta1beta2 double mutant constitutively accumulates a high salicylic acid level via isochorismate synthase 1/SID2 and this has considerable impact on other hormone levels and is associated with an increased resistance to several plant pathogens (P. syringae, H. arabidopsidis, Botrytis cinerea)) [Kalachova 2020]; physiological function (the enzyme plays an important role for in the CO2 signal transduction pathway, that mediates PATROL1 dynamics) [Takahashi 2017]; malfunction (an enzyme-deficient mutant presents serrated leaves, which is resulted from the accelerated cell division and increased auxin concentration at serration tips) [Tang 2016]; physiological function (isoform PI4Kgamma5 interacts with ANAC078 to negatively regulate auxin synthesis and hence influences cell proliferation and leaf development) [Tang 2016]
Expression in Arabidopsis thaliana: up-regulated (isoform PI4Kgamma3 is highly induced in response to NaCl as well as other stresses such as abscisic acid, cold, heat or drought) [Akhter 2016]
Localisation in Arabidopsis thaliana: membrane [Lou 2006]; nucleus [Akhter 2016]; cytoplasm [Tang 2016]
Source tissue in Arabidopsis thaliana: cell suspension culture [Delage 2012]; flower [Akhter 2016, Tang 2016]; seed [Akhter 2016]; seedling [Akhter 2016, Tang 2016]; silique [Akhter 2016]; cotyledon [Takahashi 2017]; leaf (highest expression) [Tang 2016]; root (high expression) [Tang 2016]; stem [Tang 2016]
Molecular weight in Arabidopsis thaliana: 126000 Da (calculated from amino acid sequence) [Lou 2006]
Cloning in Arabidopsis thaliana: expressed in Sf9 cells [Davis 2007]; expressed in Escherichia coli BL21 cells [Tang 2016]
Purification in Arabidopsis thaliana: Ni-NTA His binding resin column chromatography [Tang 2016]
Names used in Arabidopsis thaliana: phosphatidylinositol 4-kinase beta1 [Davis 2007]; PI4Kbeta1 [Davis 2007]; beta-type phosphatidylinositol 4-kinase [Lou 2006]; PI4Kbeta [Lou 2006]; phosphatidylinositol 4-kinase [Krinke 2007, Delage 2012, Kalachova 2020, Takahashi 2017]; PI4K [Krinke 2007, Delage 2012, Kalachova 2020, Takahashi 2017]; AtPI4KIIIalpha1 [Delage 2012]; AtPI4KIIIbeta1 [Delage 2012]; AtPI4KIIIbeta2 [Delage 2012]; type-II PI4K [Delage 2012]; type-III phosphatidylinositol 4-kinase beta1 [Delage 2012]; type-III phosphatidylinositol 4-kinase beta2 [Delage 2012]; type-III PI4K [Delage 2012]; PI4Kgamma3 [Akhter 2016]; type II phosphoinositide 4-kinase [Akhter 2016]; PI4Kgamma5 [Tang 2016]; type II phosphatidylinositol 4-kinase [Tang 2016]

Protein in Mus musculus: studied in [O'Shea 1986, Heilmeyer 2003, Olsen 2003, Salazar 2005, Xu 2006, Lopez-Haber 2020]
Natural substrates and products in Mus musculus: ATP + 1-phosphatidyl-1D-myo-inositol -> ADP + 1-phosphatidyl-1D-myo-inositol 4-phosphate (PI4K92 is a key enzyme regulating Golgi disintegration/reorganization during mitosis probably via phosphorylation by cyclin-dependent kinases on well-defined sites. PI4K55 is involved in the production of second messengers, diacylglycerol and inositol 1,4,5-triphosphate at the plasma membrane, moreover, in the endocytotic pathway in the cytoplasm) [Heilmeyer 2003]; ATP + 1-phosphatidyl-1D-myo-inositol -> ADP + 1-phosphatidyl-1D-myo-inositol 4-phosphate (exocytosis of insulin-containing secretory granules depends on phosphatidylinositol 4-kinase activity. Phosphatidylinositol 4-kinase serves as a metabolic sensor and regulates priming of secretory granules in pancreatic beta cells) [Olsen 2003]; ATP + 1-phosphatidyl-1D-myo-inositol -> ADP + 1-phosphatidyl-1D-myo-inositol 4-phosphate (PI4KIIalpha regulates membrane recruitment and sorting function of AP-3 complexes) [Salazar 2005]; ATP + 1-phosphatidyl-1D-myo-inositol -> ADP + 1-phosphatidyl-1D-myo-inositol 4-phosphate [Lopez-Haber 2020]
Substrates and products in Mus musculus: ATP + 1-phosphatidyl-1D-myo-inositol -> ADP + 1-phosphatidyl-1D-myo-inositol 4-phosphate [O'Shea 1986, Heilmeyer 2003, Olsen 2003, Salazar 2005, Xu 2006]; GTP + 1-phosphatidyl-1D-myo-inositol -> GDP + 1-phosphatidyl-1D-myo-inositol 4-phosphate [O'Shea 1986]
Cofactors in Mus musculus: ATP [Xu 2006]
Metals and ions in Mus musculus: Mg2+ (dependent on Mg2+ or Mn2+. Km for Mg2+ is about 5 mM) [O'Shea 1986]; Mn2+ (dependent on Mg2+ or Mn2+) [O'Shea 1986]
Inhibitors (-) in Mus musculus: Ca2+ (competitive inhibitor of Mg2+) [O'Shea 1986]; phosphatidylinositol 4,5-bisphosphate [O'Shea 1986]; phosphatidylinositol 4-phosphate [O'Shea 1986]; adenosine (0.2 mM) [Xu 2006]; resistant to wortmannin [Xu 2006]
Ki in Mus musculus: 12 mM for Ca2+ (pH 7.1, 25°C) [O'Shea 1986]
KM in Mus musculus: 0.14 mM for ATP (pH 7.1, 25°C) [O'Shea 1986]; 0.62 mM for GTP (pH 7.1, 25°C) [O'Shea 1986]
Function in Mus musculus: malfunction (enzyme knockdown of isoform PI4KIIalpha -but not PI4KIIbeta - impairs toll-interleukin 1 receptor domain-containing adaptor protein and toll-like receptor 4 localization to phagosomes, reduces proinflammatory cytokine secretion, abolishes phagosomal tubule formation, and impairs major histocompatibility complex II presentation) [Lopez-Haber 2020]; physiological function (isoform PI4KIIalpha is an essential regulator of phagosomal toll-like receptor signaling in dendritic cells by ensuring optimal toll-interleukin 1 receptor domain-containing adaptor protein recruitment to phagosomes) [Lopez-Haber 2020]
Localisation in Mus musculus: membrane (integral membrane protein) [O'Shea 1986]; cytoplasm (neuronal cells) [Heilmeyer 2003]; membrane (PI4K230 is distributed evenly on membranes that are ultra structurally cisterns of the rough endoplasmic reticulum, outer membranes of mitochondria, multivesicular bodies and are in close vicinity of synaptic contacts) [Heilmeyer 2003]; nucleolus (enzyme PI4K230) [Heilmeyer 2003]; nucleus (enzyme form PI4K92) [Heilmeyer 2003]; AP-3 adaptor complex (phosphatidylinositol-4-kinase type II alpha is a component of) [Salazar 2005]; extrinsic to membrane (PI4KIIalpha normally present both in perinuclear and peripheral organelles is substantially decreased in the peripheral membranes of AP-3-deficient mocha fibroblasts) [Salazar 2005]; Golgi apparatus [Xu 2006]; vesicle (specifically targeted to cellugyrin-positive glucose transporter 4 vesicles) [Xu 2006]; phagosome [Lopez-Haber 2020]
Source tissue in Mus musculus: T-lymphocyte [O'Shea 1986]; neuron [Heilmeyer 2003]; pancreas [Olsen 2003]; pancreatic beta cell [Olsen 2003]; fibroblast (PI4KIIalpha normally present both in perinuclear and peripheral organelles is substantially decreased in the peripheral membranes of AP-3-deficient mocha fibroblasts) [Salazar 2005]; hippocampal mossy fiber (PI4KIIalpha is strongly reduced in the nerve terminals of mocha hippocampal mossy fibers) [Salazar 2005]; 3T3-L1 cell [Xu 2006]; adipocyte [Xu 2006]; bone marrow [Lopez-Haber 2020]; dendritic cell [Lopez-Haber 2020]
Molecular weight in Mus musculus: 60000 Da (gel filtration) [O'Shea 1986]
pH optimum in Mus musculus: 7-8 [O'Shea 1986]
Thermal stability in Mus musculus: 25 °C (enzyme is stable) [O'Shea 1986]; 33 °C (3 min, 50% inactivation) [O'Shea 1986]; 56 °C (cell lysate, 5 min, virtually all activity is lost) [O'Shea 1986]
Names used in Mus musculus: phosphatidylinositol-4-kinase type II alpha [Salazar 2005]; PI4KIIalpha [Salazar 2005, Xu 2006, Lopez-Haber 2020]; phosphatidylinositol 4-kinase type IIalpha [Xu 2006]; phosphatidylinositol-4-kinase IIalpha [Lopez-Haber 2020]

Protein in Sus scrofa: studied in [Hou 1988]
Substrates and products in Sus scrofa: ATP + 1-phosphatidyl-1D-myo-inositol -> ADP + 1-phosphatidyl-1D-myo-inositol 4-phosphate [Hou 1988]
Metals and ions in Sus scrofa: Co2+ (divalent metal ions stimulate in decreasing order of efficiency: Mg2+, Fe2+, Mn2+, Fe3+, Co2+) [Hou 1988]; Fe2+ (divalent metal ions stimulate in decreasing order of efficiency: Mg2+, Fe2+, Mn2+, Fe3+, Co2+) [Hou 1988]; Fe3+ (divalent metal ions stimulate in decreasing order of efficiency: Mg2+, Fe2+, Mn2+, Fe3+, Co2+) [Hou 1988]; Mg2+ (divalent metal ions stimulate in decreasing order of efficiency: Mg2+, Fe2+, Mn2+, Fe3+, Co2+) [Hou 1988]; Mn2+ (divalent metal ions stimulate in decreasing order of efficiency: Mg2+, Fe2+, Mn2+, Fe3+, Co2+) [Hou 1988]
Inhibitors (-) in Sus scrofa: adenosine (IC50: 0.07 mM. 1 mM, 93% inhibition) [Hou 1988]; ADP (IC50: 0.12 mM. 1 mM, 92% inhibition) [Hou 1988]; AMP (1 mM, 48% inhibition) [Hou 1988]; Ca2+ (inhibits Mg2+-stimulated activity, IC50: 0.4 mM) [Hou 1988]; deoxycholate (10 mM, 35% inhibition) [Hou 1988]; GDP (1 mM, 27% inhibition) [Hou 1988]; GMP (1 mM, 20% inhibition) [Hou 1988]; GTP (1 mM, 24% inhibition) [Hou 1988]; guanosine (1 mM, 50% inhibition) [Hou 1988]; Lubrol Px (1%, 72% inhibition) [Hou 1988]; NEM (0.1 mM, 42% inhibition) [Hou 1988]; PCMB (0.1 mM, 98% inhibition) [Hou 1988]; phosphatidylethanolamine (0.1 mM, 24% inhibition) [Hou 1988]; phosphatidylglycerol (0.1 mM, 63% inhibition) [Hou 1988]; phosphatidylserine (0.1 mM, 33% inhibition) [Hou 1988]; quercetin (IC50: 0.1 mM) [Hou 1988]; Sodium mersalyl (0.1 mM, 78% inhibition) [Hou 1988]; Triton X-100 (0.2%, 11% inhibition) [Hou 1988]
IC50 in Sus scrofa: 0.07 mM for adenosine (IC50: 0.07 mM. 1 mM, 93% inhibition) [Hou 1988]; 0.1 mM for quercetin (IC50: 0.1 mM) [Hou 1988]; 0.12 mM for ADP (IC50: 0.12 mM. 1 mM, 92% inhibition) [Hou 1988]; 0.4 mM for Ca2+ (inhibits Mg2+-stimulated activity, IC50: 0.4 mM) [Hou 1988]
KM in Sus scrofa: 0.06 mM for ATP (pH 7.5, 30°C) [Hou 1988]; 0.12 mM for phosphatidylinositol (pH 7.5, 30°C) [Hou 1988]
Specific activity in Sus scrofa: 8.824 µmol/min/mg [Hou 1988]
Localisation in Sus scrofa: microsome [Hou 1988]
Source tissue in Sus scrofa: liver [Hou 1988]
Subunits in Sus scrofa: x * 55000, SDS-PAGE [Hou 1988]
Molecular weight in Sus scrofa: 55000 Da (x * 55000, SDS-PAGE) [Hou 1988]

Protein in Dunaliella parva: studied in [Steinert 1994]
Substrates and products in Dunaliella parva: ATP + 1-phosphatidyl-1D-myo-inositol -> ADP + 1-phosphatidyl-1D-myo-inositol 4-phosphate [Steinert 1994]
Metals and ions in Dunaliella parva: Ca2+ (enzyme requires divalent cations, Mg2+ with an optimal concentration of 30 mM, Ca2+ with an optimal concentration of 10 mM or Mn2+ with an optimal concentration of 10 mM. Mn2+ is the best activator. Mn2+, Mg2+ or Ca2+ activate synergistically) [Steinert 1994]; Mg2+ (enzyme requires divalent cations, Mg2+ with an optimal concentration of 30 mM, Ca2+ with an optimal concentration of 10 mM or Mn2+ with an optimal concentration of 10 mM. Mn2+ is the best activator. Mn2+, Mg2+ or Ca2+ activate synergistically) [Steinert 1994]; Mn2+ (enzyme requires divalent cations, Mg2+ with an optimal concentration of 30 mM, Ca2+ with an optimal concentration of 10 mM or Mn2+ with an optimal concentration of 10 mM. Mn2+ is the best activator. Mn2+, Mg2+ or Ca2+ activate synergistically) [Steinert 1994]; NaCl (enhances activity up to about 1.3fold at 1 M) [Steinert 1994]
Activators (+) in Dunaliella parva: Triton X-100 (activity depends on presence of a surfactant. Optimal concentration is 3.7 mM) [Steinert 1994]
Inhibitors (-) in Dunaliella parva: adenosine [Steinert 1994]; ADP [Steinert 1994]; AMP [Steinert 1994]; cAMP [Steinert 1994]; CDP [Steinert 1994]; CTP [Steinert 1994]; GTP [Steinert 1994]; phosphatidylethanolamine [Steinert 1994]; UTP [Steinert 1994]
Ki in Dunaliella parva: 0.025 mM for ADP (pH 7.8, 28°C) [Steinert 1994]; 0.775 mM for adenosine (pH 7.8, 28°C) [Steinert 1994]; 1.2 mM for AMP (pH 7.8, 28°C) [Steinert 1994]; 1.68 mM for CTP (pH 7.8, 28°C) [Steinert 1994]; 1.68 mM for cAMP (pH 7.8, 28°C) [Steinert 1994]; 1.75 mM for GTP (pH 7.8, 28°C) [Steinert 1994]; 2.9 mM for CDP (pH 7.8, 28°C) [Steinert 1994]; 3.6 mM for UTP (pH 7.8, 28°C) [Steinert 1994]
KM in Dunaliella parva: 0.027 mM for phosphatidylinositol (pH 7.8, 28°C, at 0.75 mM Triton X-100) [Steinert 1994]; 0.055 mM for phosphatidylinositol (pH 7.8, 28°C, at 1.5 mM Triton X-100) [Steinert 1994]; 0.39 mM for ATP (pH 7.8, 28°C, at 2 mM MgCl2 and 10 mM MnCl2) [Steinert 1994]; 1.7 mM for ATP (pH 7.8, 28°C, at 30 mM MgCl2) [Steinert 1994]
Specific activity in Dunaliella parva: 0.077 µmol/min/mg [Steinert 1994]
Localisation in Dunaliella parva: soluble [Steinert 1994]
pH optimum in Dunaliella parva: 7.8 [Steinert 1994]
Temperature optimum in Dunaliella parva: 28 °C (at 30 mM MgCl2) [Steinert 1994]; 42 °C (at 2 mM MgCl2 and 10 mM MnCl2) [Steinert 1994]
pI in Dunaliella parva: 5.5 (chromatofocusing) [Steinert 1994]
Purification in Dunaliella parva: partial [Steinert 1994]

Protein in Daucus carota: studied in [Yang 1993, Okpodu 1999, Okpodu 1995]
Substrates and products in Daucus carota: ATP + 1-phosphatidyl-1D-myo-inositol -> ADP + 1-phosphatidyl-1D-myo-inositol 4-phosphate [Yang 1993, Okpodu 1999, Okpodu 1995]
Metals and ions in Daucus carota: Ca2+ (0.01-1 mM, no effect) [Okpodu 1995]; Mg2+ (divalent cation required. At 1-5 mM, Mn2+ is more effective than Mg2+ in increasing enzyme activity. Maximal activity occurs at 25-40 mM) [Okpodu 1995]; Mn2+ (divalent cation required. At 1-5 mM, Mn2+ is more effective than Mg2+ in increasing enzyme activity) [Okpodu 1995]
Activators (+) in Daucus carota: PIK-A49 (purification of the phosphatidylinositol 4-kinase activator from carrot cells) [Yang 1993]; Triton X-100 (activity is enhances 5fold in presence of low concentrations of Triton X-100, 0.05-0.3% v/v) [Okpodu 1999]; Triton X-100 (maximal activity occurs when the substrate is added as Triton X-100/phosphatidylinositol mixed micelles) [Okpodu 1995]
Inhibitors (-) in Daucus carota: Ca2+ (0.01 mM, 90% inhibition) [Okpodu 1999]; Triton X-100 (0.3% v/v, 30% decrease of activity) [Okpodu 1999]; adenosine (0.1 mM, no effect) [Okpodu 1995]; ADP (up to 0.1 mM, no effect) [Okpodu 1995]; Ca2+ (0.01 mM to 1 mM: no effect) [Okpodu 1995]
KM in Daucus carota: 0.036-0.04 mM for ATP [Okpodu 1999]; 0.4 mM for ATP (pH 8.0, 25°C) [Okpodu 1995]
Specific activity in Daucus carota: 0.0075 µmol/min/mg [Okpodu 1995]
Localisation in Daucus carota: plasma membrane [Yang 1993]; nucleus [Okpodu 1999]
Source tissue in Daucus carota: cell suspension culture [Okpodu 1999, Okpodu 1995]
Subunits in Daucus carota: monomer (1 * 80000, SDS-PAGE) [Okpodu 1995]
Molecular weight in Daucus carota: 80000 Da (1 * 80000, SDS-PAGE) [Okpodu 1995]; 83000 Da (gel filtration) [Okpodu 1995]
pH optimum in Daucus carota: 6.5 (when the substrate is added in form of phosphatidylinositol/phosphatidylserine mixed micelles, 1 mM phosphatidylinositol in 0.025% v/v final concentration of Triton X-100) [Okpodu 1999]; 6.5-7.5 (in presence of endogenous substrate) [Okpodu 1999]; 7 (when phosphatidylinositol/TRiton X-100 mixed micelles, 1 mM phosphatidylinositol in 0.025% v/v final concentration of Triton, are used) [Okpodu 1999]; 8-8.5 [Okpodu 1995]
pH range in Daucus carota: 6.5-8.5 (pH 6.5: about 40% of maximal activity, pH 8.0-8.5: optimium) [Okpodu 1995]

Protein in Ovis aries: studied in [Scholz 1991]
Substrates and products in Ovis aries: ATP + 1-phosphatidyl-1D-myo-inositol -> ADP + 1-phosphatidyl-1D-myo-inositol 4-phosphate [Scholz 1991]
Metals and ions in Ovis aries: Mg2+ (most effective divalent cation activator, maximal activation at 10 mM) [Scholz 1991]; Mn2+ (can partially replace Mg2+ at concentrations below 1 mM) [Scholz 1991]
Activators (+) in Ovis aries: Triton X-100 (stimulates) [Scholz 1991]
Inhibitors (-) in Ovis aries: 2'(3')-O-(2,4,6-Trinitrophenyl)ATP [Scholz 1991]; 5,5'-dithiobis(2-nitrobenzoate) (0.03 mM, 10 min, 95% inhibition) [Scholz 1991]; adenosine [Scholz 1991]; ADP [Scholz 1991]; ATPgammaS [Scholz 1991]; deoxycholate [Scholz 1991]; Mn2+ (above 1 mM) [Scholz 1991]
Ki in Ovis aries: 0.032 mM for 2'(3')-O-(2,4,6-Trinitrophenyl)ATP (pH 7.4, 30°C) [Scholz 1991]; 0.035 mM for adenosine (pH 7.4, 30°C) [Scholz 1991]; 0.05 mM for ADP (pH 7.4, 30°C) [Scholz 1991]; 0.18 mM for ATPgammaS (pH 7.4, 30°C) [Scholz 1991]
KM in Ovis aries: 0.022 mM for phosphatidylinositol (pH 7.4, 30°C) [Scholz 1991]; 0.067 mM for ATP (pH 7.4, 30°C) [Scholz 1991]
Specific activity in Ovis aries: 1.149 µmol/min/mg [Scholz 1991]
Localisation in Ovis aries: membrane (bound to) [Scholz 1991]
Source tissue in Ovis aries: brain [Scholz 1991]
Subunits in Ovis aries: x * 55000, SDS-PAGE [Scholz 1991]
Molecular weight in Ovis aries: 55000 Da (x * 55000, SDS-PAGE) [Scholz 1991]; 150000 Da (gel filtration) [Scholz 1991]
pH optimum in Ovis aries: 6-8 [Scholz 1991]
pH range in Ovis aries: 5.5-8 (rapid decrease of activity above pH 8.0 and below pH 5.5) [Scholz 1991]

Protein in Spinacia oleracea: studied in [Westergren 1999]
Substrates and products in Spinacia oleracea: ATP + 1-phosphatidyl-1D-myo-inositol -> ADP + 1-phosphatidyl-1D-myo-inositol 4-phosphate [Westergren 1999]
Metals and ions in Spinacia oleracea: Ca2+ (inhibits enzyme form QI and QII at millimolar concentrations) [Westergren 1999]; Mg2+ (Mg2+ is the preferred divalent cation) [Westergren 1999]; Mn2+ (Mn2+ can partially substitute for Mg2+ in the reaction catalyzed by the QII enzyme but not in that catalyzed by QI. Mn2+ acts synergistically, with suboptimal Mg2+ concentrations to activate not only the QII enzyme, but also to some extent QI) [Westergren 1999]
Inhibitors (-) in Spinacia oleracea: adenosine (35% inhibition at 1 mM, 20% inhibition at 4 mM and above, enzyme form QI and QII) [Westergren 1999]; Wortmannin (IC50 for QI is approximately 0.007 mM, enzyme form QII is inhibited 30% at 0.01 mM) [Westergren 1999]
IC50 in Spinacia oleracea: 0.007 mM for Wortmannin (IC50 for QI is approximately 0.007 mM, enzyme form QII is inhibited 30% at 0.01 mM) [Westergren 1999]
KM in Spinacia oleracea: 0.17 mM for phosphatidylinositol (pH 7.5, enzyme form QII) [Westergren 1999]; 0.23 mM for phosphatidylinositol (pH 7.5, enzyme form QI) [Westergren 1999]; 0.44 mM for ATP (pH 7.5, enzyme form QII) [Westergren 1999]; 0.49 mM for ATP (pH 7.5, enzyme form QI) [Westergren 1999]
Localisation in Spinacia oleracea: membrane (firmly associated with plasma membrane) [Westergren 1999]; plasma membrane (formyl associated with plasma membrane) [Westergren 1999]
Source tissue in Spinacia oleracea: leaf [Westergren 1999]
Subunits in Spinacia oleracea: x * 65000, SDS-PAGE [Westergren 1999]; monomer (x * 120000, SDS-PAGE) [Westergren 1999]
Molecular weight in Spinacia oleracea: 65000 Da (x * 65000, SDS-PAGE) [Westergren 1999]; 120000 Da (x * 120000, SDS-PAGE) [Westergren 1999]
pH range in Spinacia oleracea: 7-8.5 (pH 7.0: about 50% of maximal activity, pH 8.5: about 40% of maximal activity, enzyme form QII) [Westergren 1999]; 7-8 (pH 7.0: about 70% of maximal activity, pH 8.0: about 45% of maximal activity) [Westergren 1999]
Purification in Spinacia oleracea: partial, enzyme form QI and QII [Westergren 1999]

References:
[Yang 1993] Yang, W.; Bukhardt, W.; Cavallius, J.; Merrick, W.C.; Boss, W.F. Purification and characterization of a phosphatidylinositol 4-kinase activator in carrot cells (1993), J. Biol. Chem., 268, 392-398.
[O'Shea 1986] O'Shea, J.J.; Harford, J.B.; Klausner, R.D. Identification and characterization of the phosphatidylinositol kinase in membranes of murine T lymphocytes (1986), J. Immunol., 137, 971-976.
[Hou 1988] Hou, W.M.; Zhang, Z.L.; Tai, H.H. Purification and characterization of phosphatidylinositol kinase from porcine liver microsomes (1988), Biochim. Biophys. Acta, 959, 67-75.
[Scholz 1991] Scholz, G.; Barritt, G.J.; Kwok, F. Purification and chemical modification of a phosphatidylinositol kinase from sheep brain (1991), Eur. J. Biochem., 201, 249-255.
[Steinert 1994] Steinert, P.; Wissing, J.B.; Wagner, K.G. Manganese-stimulated phosphatidylinositol 4-kinase from Dunaliella parva: purification and characterization (1994), Plant Sci., 101, 105-114.
[Okpodu 1999] Okpodu, C.M. Characterization of a nuclear phosphatidylinositol 4-kinase in carrot suspension culture cells (1999), Plant Physiol. Biochem., 37, 473-480.
[Heilmeyer 2003] Heilmeyer, L.Jr.; Vereb, G.Jr.; Vereb, G.; Kakuk, A.; Szivak, I. Mammalian phosphatidylinositol 4-kinases (2003), IUBMB Life, 55, 59-65.
[Okpodu 1995] Okpodu, C.M.; Gross, W.; Burkhart, W.; Boss, W.F. Purification and Characterization of a Soluble Phosphatidylinositol 4-Kinase from Carrot Suspension Culture Cells (1995), Plant Physiol., 107, 491-500.
[Westergren 1999] Westergren, T.; Ekblad, L.; Jergil, B.; Sommarin, M. Phosphatidylinositol 4-kinase associated with spinach plasma membranes. Isolation and characterization of two distinct forms (1999), Plant Physiol., 121, 507-516.
[Olsen 2003] Olsen, H.L.; Hoy, M.; Zhang, W.; Bertorello, A.M.; Bokvist, K.; Capito, K.; Efanov, A.M.; Meister, B.; Thams, P.; Yang, S.N.; Rorsman, P.; Berggren, P.O.; Gromada, J. Phosphatidylinositol 4-kinase serves as a metabolic sensor and regulates priming of secretory granules in pancreatic beta cells (2003), Proc. Natl. Acad. Sci. USA, 100, 5187-5192.
[Salazar 2005] Salazar, G.; Craige, B.; Wainer, B.H.; Guo, J.; De Camilli, P.; Faundez, V. Phosphatidylinositol-4-kinase type II alpha is a component of adaptor protein-3-derived vesicles (2005), Mol. Biol. Cell, 16, 3692-3704.
[Davis 2007] Davis, A.J.; Im, Y.J.; Dubin, J.S.; Tomer, K.B.; Boss, W.F. Arabidopsis phosphatidylinositol phosphate kinase 1 binds F-actin and recruits phosphatidylinositol 4-kinase beta1 to the actin cytoskeleton (2007), J. Biol. Chem., 282, 14121-14131.
[Xu 2006] Xu, Z.; Huang, G.; Kandror, K.V. Phosphatidylinositol 4-kinase type IIalpha is targeted specifically to cellugyrin-positive glucose transporter 4 vesicles (2006), Mol. Endocrinol., 20, 2890-2897.
[Lou 2006] Lou, Y.; Ma, H.; Lin, W.H.; Chu, Z.Q.; Mueller-Roeber, B.; Xu, Z.H.; Xue, H.W. The highly charged region of plant beta-type phosphatidylinositol 4-kinase is involved in membrane targeting and phospholipid binding (2006), Plant Mol. Biol., 60, 729-746.
[Krinke 2007] Krinke, O.; Ruelland, E.; Valentova, O.; Vergnolle, C.; Renou, J.P.; Taconnat, L.; Flemr, M.; Burketova, L.; Zachowski, A. Phosphatidylinositol 4-kinase activation is an early response to salicylic acid in Arabidopsis suspension cells (2007), Plant Physiol., 144, 1347-1359.
[Delage 2012] Delage, E.; Ruelland, E.; Guillas, I.; Zachowski, A.; Puyaubert, J. Arabidopsis type-III phosphatidylinositol 4-kinases beta1 and beta2 are upstream of the phospholipase C pathway triggered by cold exposure (2012), Plant Cell Physiol., 53, 565-576.
[Akhter 2016] Akhter, S.; Uddin, M.N.; Jeong, I.S.; Kim, D.W.; Liu, X.M.; Bahk, J.D. Role of Arabidopsis AtPI4Kgamma3, a type II phosphoinositide 4-kinase, in abiotic stress responses and floral transition (2016), Plant Biotechnol. J., 14, 215-230.
[Kalachova 2020] Kalachova, T.; Janda, M.; Sasek, V.; Ortmannova, J.; Novakova, P.; Dobrev, I.P.; Kravets, V.; Guivarch, A.; Moura, D.; Burketova, L.; Valentova, O.; Ruelland, E. Identification of salicylic acid-independent responses in an Arabidopsis phosphatidylinositol 4-kinase beta double mutant (2020), Ann. Bot., 125, 775-784 .
[Takahashi 2017] Takahashi, S.; Monda, K.; Higaki, T.; Hashimoto-Sugimoto, M.; Negi, J.; Hasezawa, S.; Iba, K. Differential effects of phosphatidylinositol 4-kinase (PI4K) and 3-kinase (PI3K) Inhibitors on stomatal responses to environmental signals (2017), Front. Plant Sci., 8, 677 .
[Kandepedu 2018] Kandepedu, N.; Gonzalez Cabrera, D.; Eedubilli, S.; Taylor, D.; Brunschwig, C.; Gibhard, L.; Njoroge, M.; Lawrence, N.; Paquet, T.; Eyermann, C.J.; Spangenberg, T.; Basarab, G.S.; Street, L.J.; Chibale, K. Identification, characterization, and optimization of 2,8-disubstituted-1,5-naphthyridines as novel Plasmodium falciparum phosphatidylinositol-4-kinase inhibitors with in vivo efficacy in a humanized mouse model of malaria (2018), J. Med. Chem., 61, 5692-5703 .
[Tang 2016] Tang, Y.; Zhao, C.Y.; Tan, S.T.; Xue, H.W. Arabidopsis type II phosphatidylinositol 4-kinase PI4Kgamma5 regulates auxin biosynthesis and leaf margin development through interacting with membrane-bound transcription factor ANAC078 (2016), PLoS Genet., 12, e1006252 .
[Lopez-Haber 2020] Lopez-Haber, C.; Levin-Konigsberg, R.; Zhu, Y.; Bi-Karchin, J.; Balla, T.; Grinstein, S.; Marks, M.S.; Mantegazza, A.R. Phosphatidylinositol-4-kinase IIalpha licenses phagosomes for TLR4 signaling and MHC-II presentation in dendritic cells (2020), Proc. Natl. Acad. Sci. USA, 117, 28251-28262 .